Synthetic switches of OGG1 control initiation of base excision repair and offer new treatment strategies
Synthetic switches of OGG1 control initiation of base excision repair and offer new treatment strategies. Carlos Benitéz‐Buelga, et al. Clin Transl Med. 2022 Aug;12(8):e1035. PMC9423131, F1

Mechanism of organocatalysis in base excision repair initiation by 8‐oxoguanine DNA glycosylase 1 (OGG1): (A) Upon base excision of 8‐oxoguanine (8‐oxoG) an abasic site (AP site) is generated, which in turn is a substrate for APE1. Even if OGG1 exerts its weak β‐elimination function, the generated product 3′‐phospho unsaturated aldehyde (3′‐PUA) will remain a substrate for APE1. In that way OGG1 function always depends on APE1. (B) After base excision, Lys249 and the opened form of the AP site form a Schiff base, also referred to as an imino group (green box). The cleavage of this group is the rate determining step in base excision repair initiation mediated by OGG1. Further, the formation of this functionality temporally removes OGG1 enzyme copies from the catalytic cycle. It has been suggested that the excised base 8‐oxoG can to some extent initiate the cleavage of the Schiff base by β‐elimination. (C) TH12117 was developed as a small molecule activator that acts as an organocatalyst. The molecule can replace the excised base and interact with the same amino acid residues. This interaction enables the molecule to abstract a 2′‐proton more efficiently than 8‐oxoG, initiating a β‐elimination event. The generated reaction product releases the Lys249 residue and OGG1 can enter a new catalytic cycle. In the meantime, the product is directed towards APE1‐ependent repair. This pathway has developed during evolution and deals with lesions arising from 8‐oxoG excision in higher organisms. (D) More potent activator TH10785 has a stronger interaction with the Phe319 and Gly42 residues due to an extended ring system. This enables a more pronounced β‐elimination and in addition a novel δ‐elimination. Thus, OGG1 can repetitively enter new repair cycles. Although base excision repair initiation is further increased with TH10785, the repair of the generated product is no longer APE1 but rather PNKP1 dependent. This enables a rational overload of a new repair pathway with lesions derived from both 8‐oxoG and AP sites. Light blue – amino acid residues of OGG1; green box – imino group; magenta – aromatic interaction (π‐stacking); purple – H‐bond; Cy – cyclohexyl
